The autophagy pathway and core autophagy proteins
Autophagy-Regulating microRNAs and Cancer. Devrim Gozuacik, et al. Front Oncol. 2017;7:65. PMC5394422, Figure 2

Schematic representation of the autophagy pathway and core autophagy proteins.

Automatic matches of the figure's words to Homo sapiens gene names (unchecked): ATG7, ATG12, ATG5, AMBRA1, ATG10, ATG14, UVRAG, ATG3, LAMP2, WIPI2, WIPI1, ULK1, ULK2, STX17
